Candidate Homo sapiens genes, from OCR of the figure and alias matching: RTCA

Caption: Metabolic pathway proposed for organic acid production by A. carbonarius
Paper: Disruption of a putative mitochondrial oxaloacetate shuttle protein in Aspergillus carbonarius results in secretion of malic acid at the expense of citric acid production. Lei Yang, et al. BMC Biotechnol. 2019;19:72. PMC6829807, F1
Pathway figure: Metabolic pathway proposed for organic acid production by A
